Relations between molecules in a Homo sapiens pathway from HumanCyc.
These relations were computed from reaction records, so a cited paper may support only one of the underlying steps.

B3GALT5 catalyses a step that precedes the step catalysed by FUT2 [PMID 804484, 3349045, 6588382, 7876235, 7912436, 9219535 and 7 more]; FUT3 [PMID 1977660, 3349045, 8240337, 9582303, 10212226, 12222957 and 1 more]; GCNT3, ST6GAL1 [PMID 10212226, 35508452]; ST3GAL3 [PMID 3349045, 8333853, 9582303, 10212226, 12222957, 35508452].
B3GNT2 catalyses a step that precedes the step catalysed by B3GALT5 [PMID 10212226, 35508452]; B4GALT4 [PMID 9792633, 9892646, 35508452].
B4GALT1 catalyses a step that precedes the step catalysed by B3GNT2 [PMID 1903938, 3094506, 3144273, 9405390, 9405606, 9435216 and 11 more]; FUT2 [PMID 11947697, 35508452]; FUT3 [PMID 8240337, 11947697, 12763019, 35508452].
B4GALT2 catalyses a step that precedes the step catalysed by B3GNT2 [PMID 9405390, 9892646, 35508452]; FUT2 [PMID 9405390, 35508452]; FUT3 [PMID 8240337, 9405390, 35508452].
B4GALT4 catalyses a step that precedes the step catalysed by FUT3 [PMID 35508452]; ST6GAL1 [PMID 9792633, 35508452].
FUT2 catalyses a step that precedes the step catalysed by FUT3 [PMID 1977660, 6588382, 7876235, 8240337, 35508452].
GCNT3 catalyses a step that precedes the step catalysed by B4GALT4 [PMID 35508452].
LALBA catalyses a step that precedes the step catalysed by B3GNT2, FUT2, FUT3 [PMID 11947697, 35508452].
ST3GAL3 catalyses a step that precedes the step catalysed by ST6GALNAC6 [PMID 8333853, 17123352, 35508452].
LST a is consumed under control of ST6GALNAC6 [PMID 35508452].
lactose is consumed under control of B3GNT2, FUT2, FUT3 [PMID 35508452].
beta-D-Gal-(1->3)-beta-D-GlcNAc-(1->3)-beta-D-Gal-(1->4)-D-Glc is consumed under control of FUT2, FUT3, GCNT3, ST3GAL3, ST6GAL1 [PMID 35508452].
D-glucopyranose is consumed under control of B4GALT1, LALBA [PMID 11419947, 11947697]; B4GALT2 [PMID 9405390].
GDP-beta-L-fucose(2-) is consumed under control of FUT2 [PMID 804484, 2118655, 6588382, 7876235, 7912436, 9219535 and 3 more]; FUT3 [PMID 1520296, 1740457, 1977660, 7650030, 8207002, 8240337 and 5 more].
UDP-N-acetyl-alpha-D-glucosamine(2-) is consumed under control of B3GNT2 [PMID 9405606, 9417100, 9892646, 10747980, 11042166, 11283017 and 9 more]; GCNT3 [PMID 1329093, 9915862, 9988682, 10753916, 35508452].
CMP-N-acetyl-beta-neuraminate(2-) is consumed under control of ST3GAL3 [PMID 1606358, 8288606, 8333853, 8611500, 8920913, 9822625 and 13 more]; ST6GAL1 [PMID 849932, 2373995, 4723915, 8027041, 12235148, 12603328 and 6 more]; ST6GALNAC6 [PMID 10536037, 10601645, 10742600, 11062056, 12668675, 17123352 and 1 more].
beta-D-Gal-(1->4)-beta-D-GlcNAc-(1->3)-beta-D-Gal-(1->4)-D-Glc is consumed under control of FUT3, ST6GAL1 [PMID 35508452].
alpha-L-Fucp-(1->2)-beta-D-Galp-(1->3)-beta-D-GlcpNAc-(1->3)-beta-D-Galp-(1->4)-D-Glcp is consumed under control of FUT3 [PMID 35508452].
UDP-alpha-D-galactose(2-) is consumed under control of B3GALT5 [PMID 3349045, 9582303, 10212226, 10837462, 12222957]; B4GALT1 [PMID 806951, 1714903, 9597550, 9857011, 10935626, 11419947 and 7 more]; B4GALT2 [PMID 1714903, 9405390, 9597550, 11588157, 11901181, 15939404 and 1 more]; B4GALT4 [PMID 1714903, 9597550, 9792633, 11588157, 11901181, 15939404 and 2 more]; LALBA [PMID 806951, 11419947, 11947697].
LST a is used to produce cytidine 5'-monophosphate(2-), disialyllacto-N-tetraose.
lactose is used to produce 2'FL, N-acetyl-alpha-neuraminyl-(2->3)-beta-D-galactosyl-(1->4)-beta-D-glucose, UDP(3-), alpha-Neup5Gc-(2->6)-beta-D-Galp-(1->4)-beta-D-Glcp, cytidine 5'-monophosphate(2-).
beta-D-Gal-(1->3)-beta-D-GlcNAc-(1->3)-beta-D-Gal-(1->4)-D-Glc is used to produce LNFP II, LNFP V, LST a, LST b, UDP(3-), alpha-L-Fucp-(1->2)-beta-D-Galp-(1->3)-beta-D-GlcpNAc-(1->3)-beta-D-Galp-(1->4)-D-Glcp, cytidine 5'-monophosphate(2-).
D-glucopyranose is used to produce UDP(3-), lactose [PMID 11419947].
GDP-beta-L-fucose(2-) is used to produce 2'FL, LNFP II, LNFP V, alpha-L-Fucp-(1->2)-beta-D-Galp-(1->3)-beta-D-GlcpNAc-(1->3)-beta-D-Galp-(1->4)-D-Glcp, alpha-L-Fucp-(1->3)-[beta-D-Galp-(1->4)]-beta-D-GlcpNAc-(1->3)-beta-D-Galp-(1->4)-D-Glcp.
UDP-N-acetyl-alpha-D-glucosamine(2-) is used to produce UDP(3-) [PMID 1329093, 1702225, 1827260, 3740419, 4337336, 5063602 and 87 more].
CMP-N-acetyl-beta-neuraminate(2-) is used to produce LST a, LST b, N-acetyl-alpha-neuraminyl-(2->3)-beta-D-galactosyl-(1->4)-beta-D-glucose, Sialyllacto-N-neotetraose c, alpha-Neup5Gc-(2->6)-beta-D-Galp-(1->4)-beta-D-Glcp, disialyllacto-N-tetraose; cytidine 5'-monophosphate(2-) [PMID 2373995, 7559389, 7901202, 8027041, 8288606, 8333853 and 36 more].
beta-D-Gal-(1->4)-beta-D-GlcNAc-(1->3)-beta-D-Gal-(1->4)-D-Glc is used to produce Sialyllacto-N-neotetraose c, alpha-L-Fucp-(1->3)-[beta-D-Galp-(1->4)]-beta-D-GlcpNAc-(1->3)-beta-D-Galp-(1->4)-D-Glcp, cytidine 5'-monophosphate(2-).
UDP-alpha-D-galactose(2-) is used to produce LNH, beta-D-Gal-(1->3)-beta-D-GlcNAc-(1->3)-beta-D-Gal-(1->4)-D-Glc, beta-D-Gal-(1->4)-beta-D-GlcNAc-(1->3)-beta-D-Gal-(1->4)-D-Glc; lactose [PMID 806951, 11419947, 11947697]; UDP(3-) [PMID 806951, 1714903, 2333095, 6156677, 7072193, 8631849 and 31 more].
B3GALT5 controls production of beta-D-Gal-(1->3)-beta-D-GlcNAc-(1->3)-beta-D-Gal-(1->4)-D-Glc [PMID 10212226]; UDP(3-) [PMID 3349045, 9582303, 10212226, 10837462, 12222957].
B3GNT2 controls production of UDP(3-) [PMID 9405606, 9417100, 9892646, 10747980, 11042166, 11283017 and 9 more].
B4GALT1 controls production of lactose [PMID 806951, 11419947, 11947697]; UDP(3-) [PMID 806951, 1714903, 1903938, 3094506, 3144273, 9405390 and 13 more].
B4GALT2 controls production of lactose [PMID 9405390]; UDP(3-) [PMID 1714903, 9405390, 9597550, 11588157, 11901181, 17021253].
B4GALT4 controls production of LNH, beta-D-Gal-(1->4)-beta-D-GlcNAc-(1->3)-beta-D-Gal-(1->4)-D-Glc [PMID 35508452]; UDP(3-) [PMID 1714903, 9597550, 9792633, 11588157, 11901181, 17021253 and 1 more].
FUT2 controls production of 2'FL, alpha-L-Fucp-(1->2)-beta-D-Galp-(1->3)-beta-D-GlcpNAc-(1->3)-beta-D-Galp-(1->4)-D-Glcp [PMID 35508452].
FUT3 controls production of LNFP II, LNFP V, alpha-L-Fucp-(1->3)-[beta-D-Galp-(1->4)]-beta-D-GlcpNAc-(1->3)-beta-D-Galp-(1->4)-D-Glcp [PMID 35508452].
GCNT3 controls production of UDP(3-) [PMID 1329093, 9915862, 9988682, 10753916, 35508452].
LALBA controls production of UDP(3-), lactose [PMID 806951, 11419947, 11947697].
ST3GAL3 controls production of LST a [PMID 35508452]; cytidine 5'-monophosphate(2-) [PMID 1606358, 8288606, 8333853, 8611500, 8920913, 9822625 and 9 more].
ST6GAL1 controls production of LST b, Sialyllacto-N-neotetraose c [PMID 35508452]; cytidine 5'-monophosphate(2-) [PMID 849932, 2373995, 4723915, 8027041, 12235148, 12603328 and 5 more].
ST6GALNAC6 controls production of cytidine 5'-monophosphate(2-) [PMID 10536037, 10601645, 10742600, 11062056, 12668675, 17123352 and 1 more]; disialyllacto-N-tetraose [PMID 35508452].
LST a reacts with CMP-N-acetyl-beta-neuraminate(2-).
Each of lactose, beta-D-Gal-(1->3)-beta-D-GlcNAc-(1->3)-beta-D-Gal-(1->4)-D-Glc reacts with CMP-N-acetyl-beta-neuraminate(2-), GDP-beta-L-fucose(2-), UDP-N-acetyl-alpha-D-glucosamine(2-).
D-glucopyranose reacts with UDP-alpha-D-galactose(2-).
GDP-beta-L-fucose(2-) reacts with alpha-L-Fucp-(1->2)-beta-D-Galp-(1->3)-beta-D-GlcpNAc-(1->3)-beta-D-Galp-(1->4)-D-Glcp, beta-D-Gal-(1->4)-beta-D-GlcNAc-(1->3)-beta-D-Gal-(1->4)-D-Glc.
CMP-N-acetyl-beta-neuraminate(2-) reacts with beta-D-Gal-(1->4)-beta-D-GlcNAc-(1->3)-beta-D-Gal-(1->4)-D-Glc.
Found in complexes with one another: B4GALT1, LALBA.

Genes (12): B3GALT5, B3GNT2, B4GALT1, B4GALT2, B4GALT4, FUT2, FUT3, GCNT3, LALBA, ST3GAL3, ST6GAL1, ST6GALNAC6
Small molecules (22): 2'FL; CMP-N-acetyl-beta-neuraminate(2-); D-glucopyranose; GDP-beta-L-fucose(2-); LNFP II; LNFP V; LNH; LST a; LST b; N-acetyl-alpha-neuraminyl-(2->3)-beta-D-galactosyl-(1->4)-beta-D-glucose; Sialyllacto-N-neotetraose c; UDP(3-); UDP-N-acetyl-alpha-D-glucosamine(2-); UDP-alpha-D-galactose(2-); alpha-L-Fucp-(1->2)-beta-D-Galp-(1->3)-beta-D-GlcpNAc-(1->3)-beta-D-Galp-(1->4)-D-Glcp; alpha-L-Fucp-(1->3)-[beta-D-Galp-(1->4)]-beta-D-GlcpNAc-(1->3)-beta-D-Galp-(1->4)-D-Glcp; alpha-Neup5Gc-(2->6)-beta-D-Galp-(1->4)-beta-D-Glcp; beta-D-Gal-(1->3)-beta-D-GlcNAc-(1->3)-beta-D-Gal-(1->4)-D-Glc; beta-D-Gal-(1->4)-beta-D-GlcNAc-(1->3)-beta-D-Gal-(1->4)-D-Glc; cytidine 5'-monophosphate(2-); disialyllacto-N-tetraose; lactose

Pathway: human milk oligisaccharides biosynthesis